RHEA:41175: [dimethylamine--corrinoid protein] Co-methyltransferase

Enzyme classification: EC 2.1.1.249, [dimethylamine--corrinoid protein] Co-methyltransferase
Equation: Co(I)-[dimethylamine-specific corrinoid protein] + dimethylamine + H(+) = methyl-Co(III)-[dimethylamine-specific corrinoid protein] + methylamine
Left side:
- Co(I)-[dimethylamine-specific corrinoid protein]: GENERIC:11123; reactive part Co(+) (CHEBI:85033)
- dimethylamine [dimethylaminium]: CHEBI:58040; formula C2H8N, charge 1; SMILES C[NH2+]C
- H(+) [hydron]: CHEBI:15378; formula H, charge 1; SMILES [H+]
Right side:
- methyl-Co(III)-[dimethylamine-specific corrinoid protein]: GENERIC:11122; reactive part methyl-Co(III) (CHEBI:85035)
- methylamine [methylammonium]: CHEBI:59338; formula CH6N, charge 1; SMILES C[NH3+]
Reaction SMILES (left to right): [Co+].C[NH2+]C.[H+]>>C[Co+2].C[NH3+]
Status: approved, chemically balanced.
Gene Ontology function: GO:0043791 dimethylamine methyltransferase activity
Cross-references: MetaCyc RXN-8100; KEGG R10015
Comment: As the precise nature of the cobalamin present in the corrinoid protein is not known, it has not been included in the reactive part of the macromolecule.

Enzymes curated in Swiss-Prot (11 proteins, 4 organisms):
- Methanosarcina barkeri: mtbB1, Dimethylamine methyltransferase MtbB1 (O93661; experimental; PMID:10852929); mtbB3, Dimethylamine methyltransferase MtbB3 (Q9P9M9; by similarity); mtbB2, Dimethylamine methyltransferase MtbB2 (Q9P9N0; by similarity)
- Methanosarcina barkeri (strain Fusaro / DSM 804): mtbB1, Dimethylamine methyltransferase MtbB1 (P0C0W5; experimental; PMID:9654067); mtbB2, Dimethylamine methyltransferase MtbB2 (P0C0W6; experimental; PMID:9654067)
- Methanosarcina acetivorans (strain ATCC 35395 / DSM 2834 / JCM 12185 / C2A): mtbB3, Dimethylamine methyltransferase MtbB3 (Q8TN68); mtbB2, Dimethylamine methyltransferase MtbB2 (Q8TS72); mtbB1, Dimethylamine methyltransferase MtbB1 (Q8TTA5)
- Methanosarcina mazei (strain ATCC BAA-159 / DSM 3647 / Goe1 / Go1 / JCM 11833 / OCM 88) (Methanosarcina frisia): mtbB1, Dimethylamine methyltransferase MtbB1 (P58970); mtbB2, Dimethylamine methyltransferase MtbB2 (P58971); mtbB3, Dimethylamine methyltransferase MtbB3 (P58972)

Literature: PMID:15450490, PMID:9654067, PMID:10852929
